Paeoniflorin on ANIT-Induced Cholestatic Liver Injury Using Integrated Metabolomics and Network Pharmacology
Mechanism of Paeoniflorin on ANIT-Induced Cholestatic Liver Injury Using Integrated Metabolomics and Network Pharmacology. Lisheng Chen, et al. Front Pharmacol. 2021;12:737630. PMC8435635, F5

Pathway analysis of PF treatment. (A) Pathway impact by PF in the treatment of ANIT-induced cholestasis①: Linoleic acid metabolism; ②: Phenylalanine, tyrosine and tryptophan biosynthesis; ③: Tyrosine metabolism; ④: Phenylalanine metabolism; ⑤: Phosphatidylinositol signaling system; ⑥: Inositol phosphate metabolism; ⑦: Glycerophospholipid metabolism; ⑧: Primary bile acid biosynthesis. (B) Signaling networks associated with the differentially expressed metabolites pathways. The red solid box represents the peak area of the PFH/ANIT >1. The blue solid box represents the peak area of PFH/ANIT <1.
